3,4-dihydroxyphthalate decarboxylase
EC 4.1.1.69
Class: Lyases > Carbon-carbon lyases > Carboxy-lyases
Systematic name: 3,4-dihydroxyphthalate carboxy-lyase (3,4-dihydroxybenzoate-forming)
Also called: 3,4-dihydroxyphthalate carboxy-lyase

Reaction
* 3,4-dihydroxyphthalate = 3,4-dihydroxybenzoate + CO2

Reactions in KEGG
* 3,4-Dihydroxyphthalate <=> 3,4-Dihydroxybenzoate + CO2 (R01634)

Substrates
* 3,4-dihydroxyphthalate

Products
* 3,4-dihydroxybenzoate; CO2

Pathways
* Polycyclic aromatic hydrocarbon degradation (map00624)
* Metabolic pathways (map01100)
* Microbial metabolism in diverse environments (map01120)

Orthologs
* 3,4-dihydroxyphthalate decarboxylase (phtC, K18256)

History
* EC 4.1.1.69 created 1986

References
* Eaton RW and Ribbons DW. Metabolism of dibutylphthalate and phthalate by Micrococcus sp. strain 12B. J Bacteriol 151:48-57 (1982) PMID:7085570
